Organism: Mus musculus

Receptors in cell-cell communication lists:
Cxcr3 (C-X-C chemokine receptor type 3): listed by Baccin 2020, Cain 2020, CellChatDB v2, CellTalkDB, ConnectomeDB2025, NicheNet v1, OmniPath ligrecextra, Skelly 2018, Yuzwa 2016; CXCL signalling; secreted signaling; KEGG: mmu04060; stimulation; Chemokine; secreted ligand; curators' verdict: not expressed; PMID 9660793, 10699158, 24218476, 10556837, 12782716, 15761110, 11259614, 12884299, 12750173, 9625760
Ccr3 (Probable C-C chemokine receptor type 3): listed by Baccin 2020, Cain 2020, CellTalkDB, ConnectomeDB2025, NicheNet v1, OmniPath ligrecextra, Skelly 2018, Yuzwa 2016; inferred from the human pair; inhibition; Chemokine; secreted ligand; curators' verdict: not expressed; PMID 15802529, 11110785, 22633458
Dpp4 (Dipeptidyl peptidase 4): listed by CellTalkDB, Ding 2016, Yuzwa 2016; PMID 24218476
Ackr1 (Atypical chemokine receptor 1): listed by CellChatDB v2, ConnectomeDB2025; CXCL signalling; secreted signaling; KEGG: mmu04060; inferred from the human pair; PMID 15358176
Adra2a (Alpha-2A adrenergic receptor): listed by NicheNet v1, OmniPath ligrecextra; predicted; PMID 32196115
Mtnr1a (Melatonin receptor type 1A): listed by NicheNet v1, OmniPath ligrecextra; predicted; PMID 32196115
Ackr3 (Atypical chemokine receptor 3): listed by NicheNet v1; predicted
Adora1 (Adenosine receptor A1): listed by NicheNet v1; predicted
Adora3 (Adenosine receptor A3): listed by NicheNet v1; predicted
Adra2b (Alpha-2B adrenergic receptor): listed by NicheNet v1; predicted
Adra2c (Alpha-2C adrenergic receptor): listed by NicheNet v1; predicted
Agtr2 (Type-2 angiotensin II receptor): listed by NicheNet v1; predicted
Aplnr (Apelin receptor): listed by NicheNet v1; predicted
Bdkrb1 (B1 bradykinin receptor): listed by NicheNet v1; predicted
Bdkrb2 (B2 bradykinin receptor): listed by NicheNet v1; predicted
C3ar1 (C3a anaphylatoxin chemotactic receptor): listed by NicheNet v1; predicted
C5ar1 (C5a anaphylatoxin chemotactic receptor 1): listed by NicheNet v1; predicted
Casr (Extracellular calcium-sensing receptor): listed by NicheNet v1; predicted
Ccr1 (C-C chemokine receptor type 1): listed by NicheNet v1; predicted
Ccr10 (C-C chemokine receptor type 10): listed by NicheNet v1; predicted
Ccr2 (C-C chemokine receptor type 2): listed by NicheNet v1; predicted
Ccr4 (C-C chemokine receptor type 4): listed by NicheNet v1; predicted
Ccr5 (C-C chemokine receptor type 5): listed by NicheNet v1; predicted
Ccr6 (C-C chemokine receptor type 6): listed by NicheNet v1; predicted
Ccr7 (C-C chemokine receptor type 7): listed by NicheNet v1; predicted
Ccr8 (C-C chemokine receptor type 8): listed by NicheNet v1; predicted
Ccr9 (C-C chemokine receptor type 9): listed by NicheNet v1; predicted
Chrm2 (Muscarinic acetylcholine receptor M2): listed by NicheNet v1; predicted
Chrm4 (Muscarinic acetylcholine receptor M4): listed by NicheNet v1; predicted
Cnr1 (Cannabinoid receptor 1): listed by NicheNet v1; predicted
Cnr2 (Cannabinoid receptor 2): listed by NicheNet v1; predicted
Cxcr1 (C-X-C chemokine receptor type 1): listed by NicheNet v1; predicted
Cxcr2 (C-X-C chemokine receptor type 2): listed by NicheNet v1; predicted
Cxcr4 (C-X-C chemokine receptor type 4): listed by NicheNet v1; predicted
Cxcr5 (C-X-C chemokine receptor type 5): listed by NicheNet v1; predicted
Cxcr6 (C-X-C chemokine receptor type 6): listed by NicheNet v1; predicted
Drd2 (Dopamine receptor D2): listed by NicheNet v1; predicted
Drd3 (Dopamine receptor D3): listed by NicheNet v1; predicted
Drd4 (Dopamine receptor D4): listed by NicheNet v1; predicted
Fpr1 (N-formyl peptide receptor 1): listed by NicheNet v1; predicted
Fpr2 (Formyl peptide receptor 2): listed by NicheNet v1; predicted
G5E8D5: listed by OmniPath ligrecextra; PMID 32196115
Gabbr1 (Gamma-aminobutyric acid type B receptor subunit 1): listed by NicheNet v1; predicted
Gabbr2 (Gamma-aminobutyric acid type B receptor subunit 2): listed by NicheNet v1; predicted
Galr1 (Galanin receptor type 1): listed by NicheNet v1; predicted
Galr2 (Galanin receptor type 2): listed by NicheNet v1; predicted
Galr3 (Galanin receptor type 3): listed by NicheNet v1; predicted
Gper1 (G protein-coupled estrogen receptor 1): listed by NicheNet v1; predicted
Gpr17 (Uracil nucleotide/cysteinyl leukotriene receptor): listed by NicheNet v1; predicted
Gpr18 (N-arachidonyl glycine receptor): listed by NicheNet v1; predicted
Gpr182: listed by ConnectomeDB2025; PMID 35013216
Gpr55 (G protein-coupled receptor 55): listed by NicheNet v1; predicted
Grm2 (Metabotropic glutamate receptor 2): listed by NicheNet v1; predicted
Grm3 (Metabotropic glutamate receptor 3): listed by NicheNet v1; predicted
Grm4 (Metabotropic glutamate receptor 4): listed by NicheNet v1; predicted
Grm6 (Metabotropic glutamate receptor 6): listed by NicheNet v1; predicted
Grm7 (Metabotropic glutamate receptor 7): listed by NicheNet v1; predicted
Grm8 (Metabotropic glutamate receptor 8): listed by NicheNet v1; predicted
Hcar1 (Hydroxycarboxylic acid receptor 1): listed by NicheNet v1; predicted
Hcar2 (Hydroxycarboxylic acid receptor 2): listed by NicheNet v1; predicted
Hrh3 (Histamine H3 receptor): listed by NicheNet v1; predicted
Hrh4 (Histamine H4 receptor): listed by NicheNet v1; predicted
Htr1a (5-hydroxytryptamine receptor 1A): listed by NicheNet v1; predicted
Htr1b (5-hydroxytryptamine receptor 1B): listed by NicheNet v1; predicted
Htr1d (5-hydroxytryptamine receptor 1D): listed by NicheNet v1; predicted
Htr1f (5-hydroxytryptamine receptor 1F): listed by NicheNet v1; predicted
Htr5a (5-hydroxytryptamine receptor 5A): listed by NicheNet v1; predicted
Lpar1 (Lysophosphatidic acid receptor 1): listed by NicheNet v1; predicted
Lpar2 (Lysophosphatidic acid receptor 2): listed by NicheNet v1; predicted
Lpar3 (Lysophosphatidic acid receptor 3): listed by NicheNet v1; predicted
Lpar5 (Lysophosphatidic acid receptor 5): listed by NicheNet v1; predicted
Mchr1 (Melanin-concentrating hormone receptor 1): listed by NicheNet v1; predicted
Mtnr1b (Melatonin receptor type 1B): listed by NicheNet v1; predicted
Nmur1 (Neuromedin-U receptor 1): listed by NicheNet v1; predicted
Nmur2 (Neuromedin-U receptor 2): listed by NicheNet v1; predicted
Npbwr1 (Neuropeptides B/W receptor type 1): listed by NicheNet v1; predicted
Npy1r (Neuropeptide Y receptor type 1): listed by NicheNet v1; predicted
Npy2r (Neuropeptide Y receptor type 2): listed by NicheNet v1; predicted
Npy4r (Neuropeptide Y receptor type 4): listed by NicheNet v1; predicted
Npy5r (Neuropeptide Y receptor type 5): listed by NicheNet v1; predicted
Oprd1 (Delta-type opioid receptor): listed by NicheNet v1; predicted
Oprk1 (Kappa-type opioid receptor): listed by NicheNet v1; predicted
Oprl1 (Nociceptin receptor): listed by NicheNet v1; predicted
Oprm1 (Mu-type opioid receptor): listed by NicheNet v1; predicted
Oxgr1 (2-oxoglutarate receptor 1): listed by NicheNet v1; predicted
P2ry12 (P2Y purinoceptor 12): listed by NicheNet v1; predicted
P2ry13 (P2Y purinoceptor 13): listed by NicheNet v1; predicted
P2ry14 (P2Y purinoceptor 14): listed by NicheNet v1; predicted
P2ry4 (P2Y purinoceptor 4): listed by NicheNet v1; predicted
Ptgdr2 (Prostaglandin D2 receptor 2): listed by NicheNet v1; predicted
Ptger3 (Prostaglandin E2 receptor EP3 subtype): listed by NicheNet v1; predicted
Rxfp3 (Relaxin-3 receptor 1): listed by NicheNet v1; predicted
Rxfp4 (Relaxin-3 receptor 2): listed by NicheNet v1; predicted
S1pr1 (Sphingosine 1-phosphate receptor 1): listed by NicheNet v1; predicted
S1pr2 (Sphingosine 1-phosphate receptor 2): listed by NicheNet v1; predicted
S1pr3 (Sphingosine 1-phosphate receptor 3): listed by NicheNet v1; predicted
S1pr4 (Sphingosine 1-phosphate receptor 4): listed by NicheNet v1; predicted
S1pr5 (Sphingosine 1-phosphate receptor 5): listed by NicheNet v1; predicted
Sstr1 (Somatostatin receptor type 1): listed by NicheNet v1; predicted
Sstr2 (Somatostatin receptor type 2): listed by NicheNet v1; predicted
Sstr3 (Somatostatin receptor type 3): listed by NicheNet v1; predicted
Sstr4 (Somatostatin receptor type 4): listed by NicheNet v1; predicted
Sstr5 (Somatostatin receptor type 5): listed by NicheNet v1; predicted
Sucnr1 (Succinate receptor 1): listed by NicheNet v1; predicted
Tas2r108: listed by NicheNet v1; predicted
Tas2r114 (Taste receptor type 2 member 114): listed by NicheNet v1; predicted
Tas2r118: listed by NicheNet v1; predicted
Tas2r119 (Taste receptor type 2 member 119): listed by NicheNet v1; predicted
Tas2r120 (Taste receptor type 2 member 120): listed by NicheNet v1; predicted
Tas2r121: listed by NicheNet v1; predicted
Tas2r126: listed by NicheNet v1; predicted
Tas2r130: listed by NicheNet v1; predicted
Tas2r135 (Taste receptor type 2 member 135): listed by NicheNet v1; predicted
Tas2r136 (Taste receptor type 2 member 136): listed by NicheNet v1; predicted
Tas2r137: listed by NicheNet v1; predicted
Tas2r138: listed by NicheNet v1; predicted
Tas2r139: listed by NicheNet v1; predicted
Tas2r140 (Taste receptor type 2 member 140): listed by NicheNet v1; predicted
Tas2r144: listed by NicheNet v1; predicted

Ligand: Cxcl9
Protein name: C-X-C motif chemokine 9